G-Protein Coupled Receptors Engage the Mammalian Hippo pathway through F-Actin
G-Protein Coupled Receptors Engage the Mammalian Hippo pathway through F-Actin. Laura Regué, et al. Bioessays. ;35(5):430-435. PMC4092039, Figure 2

Although many classes of GPCRs appear capable of promoting YAP activation, those like PAR1 that signal strongly through the Gα12/13 family are especially potent. Gα12/13 recruitment of Rho-GEFs causes RhoA activation and F-actin assembly, which promotes Lats1/Lat2 inactivation by an unknown, but myosin-independent mechanism. The generation of stress fibers, which entails both F-actin and myosin activation, also promotes YAP activation, however independently of Lats1/Lats2 inhibition. Not shown is the ability of some Gαs-linked GPCRs to promote the phosphorylation and inactivation of YAP. Solid and dashed lines and colors are used as in .

Candidate Homo sapiens genes, from OCR of the figure and alias matching: RHO, LATS1, LATS2
